L-tryptophan biosynthesis in Aeromonas hydrophila subsp. hydrophila (strain ATCC 7966 / DSM 30187 / BCRC 13018 / CCUG 14551 / JCM 1027 / KCTC 2358 / NCIMB 9240 / NCTC 8049)

Class: Amino-acid biosynthesis

Sub-pathway: L-tryptophan from chorismate
Step 2 of 5: Anthranilate phosphoribosyltransferase, gene trpD (AHA_2925), UniProt A0KMC8, EC 2.4.2.18
  N-(5-phospho-beta-D-ribosyl)anthranilate + diphosphate = 5-phospho-alpha-D-ribose 1-diphosphate + anthranilate [RHEA:11768]
  Cofactors: Mg(2+)
  Function: Catalyzes the transfer of the phosphoribosyl group of 5-phosphorylribose-1-pyrophosphate (PRPP) to anthranilate to yield N-(5'-phosphoribosyl)-anthranilate (PRA).
  Evidence for the pathway: by sequence model
Step 5 of 5: Tryptophan synthase alpha chain, gene trpA (AHA_2928), UniProt A0KMD1, EC 4.2.1.20
  (1S,2R)-1-C-(indol-3-yl)glycerol 3-phosphate + L-serine = D-glyceraldehyde 3-phosphate + L-tryptophan + H2O [RHEA:10532]
  Function: The alpha subunit is responsible for the aldol cleavage of indoleglycerol phosphate to indole and glyceraldehyde 3-phosphate.
  Evidence for the pathway: by sequence model
Step 5 of 5: Tryptophan synthase beta chain, gene trpB (AHA_2927), UniProt A0KMD0, EC 4.2.1.20
  (1S,2R)-1-C-(indol-3-yl)glycerol 3-phosphate + L-serine = D-glyceraldehyde 3-phosphate + L-tryptophan + H2O [RHEA:10532]
  Cofactors: pyridoxal 5'-phosphate
  Evidence for the pathway: by sequence model
